Pathway figure: Schematic summary of c-Ret-mediated signaling in SGNs
Paper: c-Ret-mediated hearing losses. Nobutaka Ohgami, et al. Int J Clin Exp Pathol. 2012;5(1):23-28. PMC3267482, Figure 2
Possible Homo sapiens genes, matched automatically to the figure's text: AKT2, AKT3, NFKB1, AKT1, RET

Caption: Schematic summary of c-Ret-mediated signaling in SGNs. (A and B) Schematic illustration of a mechanistic model for c-Ret-mediated congenital deafness with neurodegeneration of SGNs in c-Ret-KI-mice. (A) Wild-type mice (WT) acquire normal hearing with phosphorylation of the c-Ret Y1062-mediated signaling pathway. P in A indicates phosphorylation. (B) Impairments of the c-Ret Y1062-mediated signaling pathway (blue double line and downward dashed arrows in B) cause decreased expression of calbindin D28k (blue arrow in B) via Akt/NF-κB signaling, resulting in auditory nerve degeneration in c-Ret-KIY1062F/Y1062F-mice (c-Ret Y1062F). This figure was drawn on the basis of results of previous studies [, ].
